Regulon: FlpA regulon
Species: Lactobacillus salivarius subsp. salivarius UCC118
Database: RegPrecise 3
Biological process: Heavy metal resistance
Effector: Oxygen
Regulator family: CRP
Regulator locus tag: LSL_1782
Regulog: FlpA - Lactobacillaceae
Regulator type: Transcription factor
Regulation mode: activator (repressor)
Size: 4 genes in 4 operons
Method: comparative genomics reconstruction; positions are relative to the first gene's start codon

Regulated operons:
Operon cadA
  Sites: AACTTGATAGCCATAAATTT at -210 (score 5.6); AACTTGATGTCAGTCAATTA at -88 (score 5.7)
  cadA (LSL_1786): Lead, cadmium, zinc and mercury transporting ATPase (EC:3.6.3.-)
Operon copZ
  Site: AACTTGATATGCGTCAATTT at -129 (score 5.9)
  copZ (LSL_1784): Copper chaperone
Operon flpA
  Site: TTCTTGATGTGCATCAATTT at -89 (score 5.6)
  flpA (LSL_1782): Heavy metal resistance transcriptional regulator FlpA, Crp family
Operon dps
  Site: TTCTTGATGAGCGTCAATTT at -118 (score 5.5)
  dps (LSL_1781): Non-specific DNA-binding protein Dps / Iron-binding ferritin-like antioxidant protein / Ferroxidase (EC 1.16.3.1)
